LPS lipid A biosynthesis in Escherichia coli O6:K15:H31 (strain 536 / UPEC)

Class: Bacterial outer membrane biogenesis

Member: Bifunctional protein GlmU, gene glmU (ECP_3929), UniProt Q0TAX9, EC 2.7.7.23, 2.3.1.157
  alpha-D-glucosamine 1-phosphate + acetyl-CoA = N-acetyl-alpha-D-glucosamine 1-phosphate + CoA + H(+) [RHEA:13725]
  N-acetyl-alpha-D-glucosamine 1-phosphate + UTP + H(+) = UDP-N-acetyl-alpha-D-glucosamine + diphosphate [RHEA:13509]
  Cofactors: Mg(2+)
  Location: Cytoplasm
  Evidence for the pathway: by sequence model
